MNXR202293: reaction in the MetaNetX namespace

Reaction: reduced [NADPH--hemoprotein reductase] + (-)-cyatha-3,12-diene + O2 = oxidized [NADPH--hemoprotein reductase] + erinacol + H2O
Not balanced or not checked.
Compounds:
- reduced [NADPH--hemoprotein reductase] (MNXM1090405; rheaG:11964)
- (-)-cyatha-3,12-diene (MNXM1378101; chebi:193155), C20H32, charge 0, SMILES CC1=CC[C@]2(C)CC[C@@]3(C)CCC(C(C)C)=C3[C@H]2CC1
- O2 (MNXM735438; chebi:15379), O2, charge 0, SMILES O=O
- oxidized [NADPH--hemoprotein reductase] (MNXM1090406; rheaG:11965)
- erinacol (MNXM1378760; chebi:194345), C20H32O, charge 0, SMILES CC1=C[C@H](O)[C@]2(C)CC[C@@]3(C)CCC(C(C)C)=C3[C@H]2CC1
- H2O (WATER; mnx:WATER), H2O, charge 0, SMILES [H]O[H]

The same reaction in each source database:
- Rhea 75555: (-)-cyatha-3,12-diene + reduced [NADPH--hemoprotein reductase] + O2 = erinacol + oxidized [NADPH--hemoprotein reductase] + H2O + H(+)
